ModelSEED biochemistry: EC 2.7.1 (part 1 of 6)

694 reactions.

ATP + Cytidine <=> ADP + CMP + H+
  ATP:cytidine 5'-phosphotransferase, rxn00365; EC 2.7.1.-, 2.7.1.213, 2.7.1.48; dG'0 -2.0 +/- 0.7 kcal/mol (eQuilibrator); KEGG R00513; MetaCyc CYTIKIN-RXN; BiGG CYTDK1; Rhea 24674, 24675, 24676, 24677; also called cytidine kinase (ATP)
GTP + Cytidine <=> GDP + CMP + H+
  GTP:cytidine 5'-phosphotransferase, rxn00369; EC 2.7.1.-, 2.7.1.48; KEGG R00517; MetaCyc CYTIDINEKIN-RXN; BiGG CYTDK2, URK1_2; Rhea 28162, 28163, 28164, 28165; also called cytidine kinase (GTP)
ATP + Pyridoxol <=> ADP + H+ + Pyridoxine phosphate
  ATP:pyridoxine 5'-phosphotransferase, rxn01396; EC 2.7.1.-, 2.7.1.35; dG'0 -2.1 +/- 0.6 kcal/mol (eQuilibrator); KEGG R01909; MetaCyc PNKIN-RXN; BiGG PYDXNK, U81; Rhea 25108, 25109, 25110, 25111; also called pyridoxine kinase
ATP + L-Threonine <=> ADP + H+ + L-Threonine phosphate
  ATP:L-threonine O-phosphotransferase, rxn04386; EC 2.7.1.-, 2.7.1.177; dG'0 1.1 +/- 0.7 kcal/mol (eQuilibrator); KEGG R06531; MetaCyc RXN-8626; BiGG THRPS; Rhea 33707, 33708, 33709, 33710; also called L-threonine kinase; threonine-phosphate synthase
Phenol + Alkylphosphonate <=> Phenylphosphate + RH
  protein kinase (ADK1), rxn06946; EC 2.7.1.-, 2.7.9.-; not balanced as written (MI:H:-2/O:-1|CI:-1)
ATP + 1-Deoxy-D-xylulose <=> ADP + H+ + 1-deoxy-D-xylulose5-phosphate
  RXN0-382.c, rxn08380; EC 2.7.1.-; dG'0 -3.6 +/- 1.5 kcal/mol (dGPredictor); MetaCyc RXN0-382; BiGG DXYLK; Rhea 27990, 27991, 27992, 27993; also called 1-Deoxy-D-xylulose kinase
ATP + Glycerate <=> ADP + H+ + 2-Phospho-D-glycerate
  ATP:(R)-glycerate 2-phosphotransferase, rxn08647; EC 2.7.1.-, 2.7.1.165, 2.7.1.31; dG'0 -1.6 +/- 0.2 kcal/mol (eQuilibrator); KEGG R08572; MetaCyc GKI-RXN; BiGG GLYCK2, GLYCKb; Rhea 27377, 27378, 27379, 27380; also called D-glycerate-2-kinase; glycerate 2-kinase; glycerate kinase; glycerate kinase (2-phosphoglycerate forming)
ATP + 7-mercaptoheptanoylthreonine <=> ADP + H+ + HTP
  R08217, rxn10475; EC 2.7.1.-; dG'0 -2.4 +/- 0.4 kcal/mol (eQuilibrator); KEGG R08217; MetaCyc R227-RXN; BiGG COBS; also called ATP:7-mercaptoheptanoylthreonine 3-phosphotransferase; coenzyme b synthatse
ATP + L-Threonine <=> ADP + H+ + L-Threonine phosphate
  threonine-phosphate synthase, rxn10609; EC 2.7.1.-, 2.7.1.177; dG'0 1.1 +/- 0.7 kcal/mol (eQuilibrator); KEGG R06531; MetaCyc RXN-8626; BiGG THRPS; Rhea 33707, 33708, 33709, 33710; also called ATP:L-threonine O-phosphotransferase; L-threonine kinase; obsolete duplicate of rxn04386
ATP + fructoselysine <=> ADP + H+ + Fructoselysine 6-phosphate
  R08124, rxn11510; EC 2.7.1.-, 2.7.1.218; dG'0 -2.1 +/- 0.4 kcal/mol (eQuilibrator); KEGG R08124; MetaCyc RXN0-962; Rhea 28378, 28379, 28380, 28381
ATP + 1D-1-Guanidino-3-amino-1,3-dideoxy-scyllo-inositol <=> ADP + N1-Amidinostreptamine 6-phosphate
  ATP:1D-1-guanidino-3-amino-1,3-dideoxy-scyllo-inositol 6-phosphotransferase, rxn14189; EC 2.7.1.-; KEGG R08844; MetaCyc RXN-11098; also called ATP:1D-1-guanidino-3-amino-1,3-dideoxy-scyllo-inositol6-phosphotransferase; N-amidinostreptamine kinase
CTP + 2-trans,6-trans-Farnesol <=> H+ + CDP + trans,trans-Farnesyl phosphate
  CTP:2-trans,6-trans-farnesol O-phosphotransferase, rxn16690; EC 2.7.1.-; dG'0 -4.1 +/- 0.8 kcal/mol (eQuilibrator); KEGG R09849; MetaCyc RXN-11625; Rhea 51680, 51681, 51682, 51683
PPi + L-Ascorbate <=> Phosphate + 2-phospho-L-ascorbate
  ascorbate phosphorylation III, rxn19205; EC 2.7.1.-; MetaCyc ASCORBATE-PHOSPHORYLATION-III-RXN
L-Ascorbate + Acetylphosphate <=> Acetate + 2-phospho-L-ascorbate
  ascorbate phosphorylation IV, rxn19206; EC 2.7.1.-; MetaCyc ASCORBATE-PHOSPHORYLATION-IV-RXN
ATP + L-Ascorbate <=> ADP + 2-phospho-L-ascorbate
  ascorbate phosphorylation, rxn19207; EC 2.7.1.-; MetaCyc ASCORBATE-PHOSPHORYLATION-RXN
CTP + Geranylgeraniol <=> H+ + CDP + (2E,6E,10E)-geranylgeranyl monophosphate
  RXN-11629.c, rxn22004; EC 2.7.1.-; dG'0 -4.1 +/- 0.8 kcal/mol (eQuilibrator); MetaCyc RXN-11629; Rhea 63456, 63457, 63458, 63459
ATP + Glycerol <=> ADP + H+ + Glycerol 2-phosphate
  glycerol-2-phosphotransferase, rxn22068; EC 2.7.1.-; dG'0 -0.6 +/- 0.6 kcal/mol (eQuilibrator); MetaCyc RXN-11710
ATP + Protein-psicosamines <=> ADP + H+ + Protein-phospho-psicosamines
  RXN-12004.c, rxn22306; EC 2.7.1.-; MetaCyc RXN-12004
ATP + Protein-erythrulosamines <=> ADP + H+ + Protein-phospho-erythrulosamines
  RXN-12006.c, rxn22308; EC 2.7.1.-; MetaCyc RXN-12006
ATP + 1,2-dihydroxyethylphosphonate <=> ADP + H+ + 1-hydroxy-2-phosphorylethylphosphonate
  1,2-dihydroxyethylphosphonate kinase, rxn22309; EC 2.7.1.-; dG'0 -3.9 +/- 0.4 kcal/mol (eQuilibrator); MetaCyc RXN-12007
ATP + 2-trans,6-trans-Farnesol <=> ADP + H+ + trans,trans-Farnesyl phosphate
  RXN-12304.c, rxn22765; EC 2.7.1.-, 2.7.1.216; dG'0 -2.7 +/- 0.4 kcal/mol (eQuilibrator); MetaCyc RXN-12304; Rhea 61656, 61657, 61658, 61659
ATP + Geraniol <=> ADP + H+ + (E)-geranyl phosphate
  RXN-12307.c, rxn22767; EC 2.7.1.-; dG'0 -2.7 +/- 0.4 kcal/mol (eQuilibrator); MetaCyc RXN-12307; Rhea 61660, 61661, 61662, 61663
ATP + Geranylgeraniol <=> ADP + H+ + (2E,6E,10E)-geranylgeranyl monophosphate
  RXN-12325.c, rxn22779; EC 2.7.1.-; dG'0 -2.7 +/- 0.4 kcal/mol (eQuilibrator); MetaCyc RXN-12325; Rhea 61664, 61665, 61666, 61667
ATP + Inositol 1,4,5,6-tetrakisphosphate <=> ADP + H+ + Inositol 1,2,4,5,6-pentakisphosphate
  RXN-7182.c, rxn24252; EC 2.7.1.-; dG'0 -7.3 +/- 0.4 kcal/mol (eQuilibrator); MetaCyc RXN-7182
ATP + Inositol 1,3,4,6-tetrakisphosphate <=> ADP + H+ + myo-Inositol 1,2,3,4,6-pentakisphosphate
  RXN-7185.c, rxn24254; EC 2.7.1.-; dG'0 -7.3 +/- 0.4 kcal/mol (eQuilibrator); MetaCyc RXN-7185
CTP + Phytol <=> H+ + CDP + phytolmonophosphate
  RXN-7683.c, rxn24376; EC 2.7.1.-, 2.7.1.182; dG'0 -4.1 +/- 0.8 kcal/mol (eQuilibrator); KEGG R10659; MetaCyc RXN-7683; Rhea 38055, 38056, 38057, 38058; also called CTP:phytol O-phosphotransferase
CTP + Phytol <=> H+ + CDP + phytolmonophosphate
  RXN-7683.d, rxn24377; EC 2.7.1.-, 2.7.1.182; dG'0 -4.1 +/- 0.8 kcal/mol (eQuilibrator); KEGG R10659; MetaCyc RXN-7683; Rhea 38055, 38056, 38057, 38058; also called CTP:phytol O-phosphotransferase; obsolete duplicate of rxn24376
ATP + glucosyl-(heptosyl)2-Kdo2-lipid A <=> ADP + H+ + glucosyl-(heptosyl)2-Kdo2-lipid A-phosphate
  RXN0-5121.c, rxn26106; EC 2.7.1.-; dG'0 -5.7 +/- 0.4 kcal/mol (eQuilibrator); MetaCyc RXN0-5121
ATP + glucosyl-(heptosyl)2-Kdo2-lipid A <=> ADP + H+ + glucosyl-(heptosyl)2-Kdo2-lipid A-phosphate
  RXN0-5121.p, rxn26107; EC 2.7.1.-; dG'0 -5.7 +/- 0.4 kcal/mol (eQuilibrator); MetaCyc RXN0-5121; obsolete duplicate of rxn26106
ATP + glucosyl-(heptosyl)3-Kdo2-lipid A-phosphate <=> ADP + H+ + glucosyl-(heptosyl)3-Kdo2-lipid A-bisphosphate
  RXN0-5123.c, rxn26110; EC 2.7.1.-; dG'0 -7.3 +/- 0.4 kcal/mol (eQuilibrator); MetaCyc RXN0-5123
ATP + glucosyl-(heptosyl)3-Kdo2-lipid A-phosphate <=> ADP + H+ + glucosyl-(heptosyl)3-Kdo2-lipid A-bisphosphate
  RXN0-5123.p, rxn26111; EC 2.7.1.-; dG'0 -7.3 +/- 0.4 kcal/mol (eQuilibrator); MetaCyc RXN0-5123; obsolete duplicate of rxn26110
ATP + 4-Hydroxy-L-threonine <=> ADP + H+ + 4-(Phosphonooxy)-L-threonine
  4-hydroxythreonine kinase, rxn26436; EC 2.7.1.-; dG'0 -2.7 +/- 0.4 kcal/mol (eQuilibrator); MetaCyc RXN0-6564
ATP + Glycerate <=> ADP + H+ + 2-Phospho-D-glycerate
  GKI-RXN.d, rxn27876; EC 2.7.1.-, 2.7.1.165, 2.7.1.31; dG'0 -1.6 +/- 0.2 kcal/mol (eQuilibrator); KEGG R08572; MetaCyc GKI-RXN; BiGG GLYCK2, GLYCKb; Rhea 27377, 27378, 27379, 27380; also called ATP:(R)-glycerate 2-phosphotransferase; D-glycerate-2-kinase; glycerate 2-kinase; glycerate kinase; obsolete duplicate of rxn08647
ATP + Pyridoxol <=> ADP + H+ + Pyridoxine phosphate
  2.7.1.35 (plastidal), rxn38692; EC 2.7.1.-, 2.7.1.35; dG'0 -2.1 +/- 0.6 kcal/mol (eQuilibrator); KEGG R01909; MetaCyc PNKIN-RXN; BiGG PYDXNK, U81; Rhea 25108, 25109, 25110, 25111; also called ATP:pyridoxine 5'-phosphotransferase; pyridoxine kinase; obsolete duplicate of rxn01396
Alcohol + CDPcholine <=> CMP + H+
  unnamed reaction, rxn40648; EC 2.7.1.M15; MetaCyc RXN-18687; not balanced as written (MI:C:-5/H:-13/N:-1/O:-4/P:-1/R:-1)
ATP + 1-(ribosyl)-5-aminoimidazole <=> ADP + H+ + AIR
  unnamed reaction, rxn40851; EC 2.7.1.bl; dG'0 -0.9 +/- 0.6 kcal/mol (eQuilibrator); MetaCyc RXN-19750; Rhea 44748, 44749, 44750, 44751
H2O + ATP + 1,6-Anhydro-beta-D-glucose <=> ADP + H+ + D-glucose-6-phosphate
  unnamed reaction, rxn41002; EC 2.7.1.M14; MetaCyc RXN-18663; Rhea 63428, 63429, 63430, 63431
ATP + Mycoketides <=> ADP + H+ + Mycoketide-Phosphates
  mycoketide kinase, rxn41068; EC 2.7.1.M2; MetaCyc RXN-17310
ATP + L-Serine <=> ADP + H+ + phosphoserine
  unnamed reaction, rxn43399; EC 2.7.1.bm; dG'0 -3.7 +/- 0.1 kcal/mol (eQuilibrator); MetaCyc RXN-19819; Rhea 59112, 59113, 59114, 59115
ATP + 4-hydroxypentanoyl-CoA <=> ADP + H+ + 4-(phosphooxy)pentanoyl-CoA
  unnamed reaction, rxn46298; EC 2.7.1.M16; dG'0 -4.7 +/- 0.4 kcal/mol (eQuilibrator); MetaCyc RXN-19187
ADP + L-Serine <=> AMP + H+ + phosphoserine
  unnamed reaction, rxn47660; EC 2.7.1.bn; dG'0 -4.1 +/- 1.5 kcal/mol (dGPredictor); MetaCyc RXN-19824; Rhea 59176, 59177, 59178, 59179
ATP + D-Glucose <=> ADP + H+ + D-glucose-6-phosphate
  ATP:D-glucose 6-phosphotransferase, rxn00216; EC 2.7.1.1, 2.7.1.2; dG'0 -3.3 +/- 0.3 kcal/mol (openTECR); KEGG R00299; MetaCyc GLUCOKIN-RXN; BiGG GLK1_1, HEX1, HXK1_2, HXK2_2; Rhea 17825, 17826, 17827, 17828; also called glucose kinase; hexokinase; hexokinase (D-glucose:ATP); hexokinase-D-glucose-ATP
D-Glucose + ITP <=> H+ + D-glucose-6-phosphate + IDP
  ITP:D-glucose 6-phosphotransferase, rxn00518; EC 2.7.1.1; dG'0 -3.4 +/- 1.5 kcal/mol (dGPredictor); KEGG R00725
ATP + D-Fructose <=> ADP + H+ + D-fructose-6-phosphate
  ATP:D-fructose 6-phosphotransferase, rxn00547; EC 2.7.1.1, 2.7.1.4; dG'0 -3.4 +/- 0.2 kcal/mol (eQuilibrator); KEGG R00760; BiGG HEX7, HXK1_4, HXK2_4; Rhea 16125, 16126, 16127, 16128; also called Fructokinase; hexokinase (D-fructose:ATP)
ITP + D-Fructose <=> H+ + D-fructose-6-phosphate + IDP
  ITP:D-fructose 6-phosphotransferase, rxn00635; EC 2.7.1.1; dG'0 -3.4 +/- 1.5 kcal/mol (dGPredictor); KEGG R00876
D-Glucose + dATP <=> H+ + D-glucose-6-phosphate + dADP
  dATP:D-glucose 6-phosphotransferase, rxn00841; EC 2.7.1.1; dG'0 -3.8 +/- 1.5 kcal/mol (dGPredictor); KEGG R01139
D-Fructose + dATP <=> H+ + D-fructose-6-phosphate + dADP
  dATP:D-fructose 6-phosphotransferase, rxn00842; EC 2.7.1.1; dG'0 -3.8 +/- 1.5 kcal/mol (dGPredictor); KEGG R01140
ATP + D-Mannose <=> ADP + H+ + D-mannose-6-phosphate
  ATP:D-mannose 6-phosphotransferase, rxn00975; EC 2.7.1.1, 2.7.1.7; dG'0 -3.3 +/- 0.3 kcal/mol (openTECR); KEGG R01326; MetaCyc MANNKIN-RXN; BiGG GLK1_2, HEX4, HXK1_3, HXK2_3; Rhea 11028, 11029, 11030, 11031; also called hexokinase (D-mannose:ATP)
ITP + D-Mannose <=> H+ + IDP + D-mannose-6-phosphate
  ITP:D-mannose 6-phosphotransferase, rxn00976; EC 2.7.1.1; dG'0 -3.4 +/- 1.5 kcal/mol (dGPredictor); KEGG R01327
dATP + D-Mannose <=> H+ + dADP + D-mannose-6-phosphate
  dATP:D-mannose 6-phosphotransferase, rxn00978; EC 2.7.1.1; dG'0 -3.8 +/- 1.5 kcal/mol (dGPredictor); KEGG R01330
ATP + beta-D-Glucose <=> ADP + H+ + beta-D-Glucose 6-phosphate
  ATP:beta-D-glucose 6-phosphotransferase, rxn01169; EC 2.7.1.1, 2.7.1.2; dG'0 -3.3 +/- 0.3 kcal/mol (openTECR); KEGG R01600; MetaCyc GLUCOKIN-RXN; BiGG GLK1_3; also called ATP:D-glucose 6-phosphotransferase; Glucokinase; Glucokinase GLK1; glucokinase (phosphorylating)
ATP + GLUM <=> ADP + H+ + D-Glucosamine phosphate
  ATP:D-glucosamine 6-phosphotransferase, rxn01439; EC 2.7.1.1, 2.7.1.8; KEGG R01961; MetaCyc GLUCOSAMINE-KINASE-RXN; Rhea 10948, 10949, 10950, 10951; also called ATP:2-amino-2-deoxy-D-glucose-6-phosphotransferase; ATP:D-glucosamine phosphotransferase; aminodeoxyglucose kinase; glucosamine kinase
ITP + GLUM <=> H+ + IDP + D-Glucosamine phosphate
  ITP:D-glucosamine 6-phosphotransferase, rxn01442; EC 2.7.1.1; KEGG R01964
dATP + GLUM <=> H+ + dADP + D-Glucosamine phosphate
  dATP:D-glucosamine 6-phosphotransferase, rxn01443; EC 2.7.1.1; KEGG R01965
ATP + D-Hexose <=> ADP + H+ + D-Hexose 6-phosphate
  ATP:D-hexose 6-phosphotransferase, rxn02042; EC 2.7.1.1; dG'0 -3.3 +/- 0.3 kcal/mol (openTECR); KEGG R02848
ITP + D-Hexose <=> H+ + IDP + D-Hexose 6-phosphate
  ITP:D-hexose 6-phosphotransferase, rxn02043; EC 2.7.1.1; dG'0 -1.8 +/- 0.5 kcal/mol (eQuilibrator); KEGG R02849
dATP + D-Hexose <=> H+ + dADP + D-Hexose 6-phosphate
  dATP:D-hexose 6-phosphotransferase, rxn02044; EC 2.7.1.1; dG'0 -4.2 +/- 0.6 kcal/mol (eQuilibrator); KEGG R02850
ATP + Sorbitol <=> ADP + H+ + D-glucitol 6-phosphate
  ATP:D-hexose 6-phosphotransferase, rxn02057; EC 2.7.1.1; dG'0 -3.6 +/- 1.5 kcal/mol (dGPredictor); KEGG R02865
ITP + Sorbitol <=> H+ + IDP + D-glucitol 6-phosphate
  ITP:D-hexose 6-phosphotransferase, rxn02059; EC 2.7.1.1; dG'0 -3.3 +/- 1.5 kcal/mol (dGPredictor); KEGG R02867
dATP + Sorbitol <=> H+ + dADP + D-glucitol 6-phosphate
  dATP:D-hexose 6-phosphotransferase, rxn02060; EC 2.7.1.1; dG'0 -3.6 +/- 1.5 kcal/mol (dGPredictor); KEGG R02868
ITP + alpha-D-Glucose <=> H+ + IDP + alpha-D-Glucose 6-phosphate
  ITP:D-glucose 6-phosphotransferase, rxn15058; EC 2.7.1.1; dG'0 -3.4 +/- 1.5 kcal/mol (dGPredictor); KEGG R00725
ITP + beta-D-Glucose <=> H+ + IDP + beta-D-Glucose 6-phosphate
  ITP:D-glucose 6-phosphotransferase, rxn15059; EC 2.7.1.1; dG'0 -3.4 +/- 1.5 kcal/mol (dGPredictor); KEGG R00725
ATP + D-Fructose <=> ADP + H+ + beta-D-Fructose 6-phosphate
  ATP:D-fructose 6-phosphotransferase, rxn15081; EC 2.7.1.1, 2.7.1.4; dG'0 -2.1 +/- 0.4 kcal/mol (eQuilibrator); KEGG R00867; MetaCyc RXN-11503; also called D-fructokinase; D-fructose(D-mannose)kinase; fructokinase; fructokinase (phosphorylating)
ITP + D-Fructose <=> H+ + IDP + beta-D-Fructose 6-phosphate
  ITP:D-fructose 6-phosphotransferase, rxn15084; EC 2.7.1.1; dG'0 -1.3 +/- 0.5 kcal/mol (eQuilibrator); KEGG R00876
dATP + alpha-D-Glucose <=> H+ + dADP + alpha-D-Glucose 6-phosphate
  dATP:D-glucose 6-phosphotransferase, rxn15148; EC 2.7.1.1; dG'0 -3.8 +/- 1.5 kcal/mol (dGPredictor); KEGG R01139
dATP + beta-D-Glucose <=> H+ + dADP + beta-D-Glucose 6-phosphate
  dATP:D-glucose 6-phosphotransferase, rxn15149; EC 2.7.1.1; dG'0 -3.8 +/- 1.5 kcal/mol (dGPredictor); KEGG R01139
D-Fructose + dATP <=> H+ + dADP + beta-D-Fructose 6-phosphate
  dATP:D-fructose 6-phosphotransferase, rxn15150; EC 2.7.1.1; dG'0 -3.6 +/- 0.6 kcal/mol (eQuilibrator); KEGG R01140
ATP + alpha-D-Mannose <=> ADP + H+ + D-mannose-6-phosphate
  ATP:D-mannose 6-phosphotransferase, rxn15173; EC 2.7.1.1; dG'0 -3.3 +/- 0.3 kcal/mol (openTECR); KEGG R01326
ATP + beta-D-Mannose <=> ADP + H+ + D-mannose-6-phosphate
  ATP:D-mannose 6-phosphotransferase, rxn15174; EC 2.7.1.1; dG'0 -3.3 +/- 0.3 kcal/mol (openTECR); KEGG R01326
ITP + alpha-D-Mannose <=> H+ + IDP + D-mannose-6-phosphate
  ITP:D-mannose 6-phosphotransferase, rxn15175; EC 2.7.1.1; dG'0 -2.6 +/- 0.6 kcal/mol (eQuilibrator); KEGG R01327
ITP + beta-D-Mannose <=> H+ + IDP + D-mannose-6-phosphate
  ITP:D-mannose 6-phosphotransferase, rxn15176; EC 2.7.1.1; dG'0 -2.6 +/- 0.6 kcal/mol (eQuilibrator); KEGG R01327
dATP + alpha-D-Mannose <=> H+ + dADP + D-mannose-6-phosphate
  dATP:D-mannose 6-phosphotransferase, rxn15180; EC 2.7.1.1; dG'0 -4.9 +/- 0.7 kcal/mol (eQuilibrator); KEGG R01330
dATP + beta-D-Mannose <=> H+ + dADP + D-mannose-6-phosphate
  dATP:D-mannose 6-phosphotransferase, rxn15181; EC 2.7.1.1; dG'0 -4.9 +/- 0.7 kcal/mol (eQuilibrator); KEGG R01330
ATP + alpha-D-Glucose <=> ADP + H+ + alpha-D-Glucose 6-phosphate
  ATP:alpha-D-glucose 6-phosphotransferase, rxn15249; EC 2.7.1.1, 2.7.1.2; dG'0 -3.3 +/- 0.3 kcal/mol (openTECR); KEGG R01786; MetaCyc RXN-1685; Rhea 36495, 36496, 36497, 36498
ATP + beta-D-Glucosamine <=> ADP + H+ + D-Glucosamine phosphate
  ATP:D-glucosamine 6-phosphotransferase, rxn15284; EC 2.7.1.1; KEGG R01961
ITP + beta-D-Glucosamine <=> H+ + IDP + D-Glucosamine phosphate
  ITP:D-glucosamine 6-phosphotransferase, rxn15287; EC 2.7.1.1; KEGG R01964
dATP + beta-D-Glucosamine <=> H+ + dADP + D-Glucosamine phosphate
  dATP:D-glucosamine 6-phosphotransferase, rxn15288; EC 2.7.1.1; KEGG R01965
ATP + beta-D-Fructose <=> ADP + H+ + beta-D-Fructose 6-phosphate
  ATP:D-fructose 6-phosphotransferase, rxn15435; EC 2.7.1.1, 2.7.1.4; dG'0 -3.8 +/- 1.5 kcal/mol (dGPredictor); KEGG R03920; MetaCyc FRUCTOKINASE-RXN, RXN-11503; also called D-fructokinase; D-fructose(D-mannose)kinase; fructokinase; fructokinase (phosphorylating)
ATP + beta-D-Fructose <=> ADP + H+ + beta-D-Fructose 6-phosphate
  fructokinase (phosphorylating), rxn19731; EC 2.7.1.1, 2.7.1.4; dG'0 -3.8 +/- 1.5 kcal/mol (dGPredictor); KEGG R03920; MetaCyc FRUCTOKINASE-RXN, RXN-11503; also called ATP:D-fructose 6-phosphotransferase; D-fructokinase; D-fructose(D-mannose)kinase; fructokinase; obsolete duplicate of rxn15435, rxn38344
ATP + GLUM <=> ADP + H+ + D-Glucosamine phosphate
  glucosamine kinase, rxn19800; EC 2.7.1.1, 2.7.1.8; KEGG R01961; MetaCyc GLUCOSAMINE-KINASE-RXN; Rhea 10948, 10949, 10950, 10951; also called ATP:2-amino-2-deoxy-D-glucose-6-phosphotransferase; ATP:D-glucosamine 6-phosphotransferase; ATP:D-glucosamine phosphotransferase; aminodeoxyglucose kinase; obsolete duplicate of rxn01439, rxn31934, rxn31936
ATP + D-Hexoses <=> ADP + H+ + D-Hexose 6-phosphate
  hexokinase, rxn19890; EC 2.7.1.1; dG'0 -3.3 +/- 0.3 kcal/mol (openTECR); MetaCyc HEXOKINASE-RXN; also called ATP-dependent hexokinase; ATP:D-hexose 6-phosphotransferase; glucose ATP phosphotransferase; hexokinase (phosphorylating)
ATP + D-Hexoses <=> ADP + H+ + D-Hexose 6-phosphate
  hexokinase, rxn19891; EC 2.7.1.1; dG'0 -3.3 +/- 0.3 kcal/mol (openTECR); MetaCyc HEXOKINASE-RXN; also called ATP-dependent hexokinase; ATP:D-hexose 6-phosphotransferase; glucose ATP phosphotransferase; hexokinase (phosphorylating); obsolete duplicate of rxn19890, rxn38144
ATP + D-Fructose <=> ADP + H+ + beta-D-Fructose 6-phosphate
  fructokinase (phosphorylating), rxn21891; EC 2.7.1.1, 2.7.1.4; dG'0 -2.1 +/- 0.4 kcal/mol (eQuilibrator); KEGG R00867; MetaCyc RXN-11503; also called ATP:D-fructose 6-phosphotransferase; D-fructokinase; D-fructose(D-mannose)kinase; fructokinase; obsolete duplicate of rxn15081, rxn32657, rxn32658, rxn38343
ATP + alpha-D-Glucose <=> ADP + H+ + alpha-D-Glucose 6-phosphate
  RXN-1685.d, rxn23720; EC 2.7.1.1, 2.7.1.2; dG'0 -3.3 +/- 0.3 kcal/mol (openTECR); KEGG R01786; MetaCyc RXN-1685; Rhea 36495, 36496, 36497, 36498; also called ATP:alpha-D-glucose 6-phosphotransferase; obsolete duplicate of rxn15249, rxn33267, rxn38359
ATP + D-Fructose => 3 ADP + D-fructose-6-phosphate
  ATP:D-fructose 6-phosphotransferase, rxn31650; EC 2.7.1.1, 2.7.1.4; dG'0 -686.3 +/- 1.9 kcal/mol (dGPredictor); not balanced as written (MI:C:20/H:23/N:10/O:20/P:4|CI:-7)
ITP + D-Fructose => ADP + D-fructose-6-phosphate + IDP
  ITP:D-fructose 6-phosphotransferase, rxn31654; EC 2.7.1.1; dG'0 -344.7 +/- 1.6 kcal/mol (dGPredictor); not balanced as written (MI:C:10/H:11/N:5/O:10/P:2|CI:-4)
ATP + GLUM <=> ADP + H+ + D-Glucosamine phosphate
  ATP:D-glucosamine 6-phosphotransferase, rxn31934; EC 2.7.1.1, 2.7.1.8; KEGG R01961; MetaCyc GLUCOSAMINE-KINASE-RXN; Rhea 10948, 10949, 10950, 10951; also called ATP:2-amino-2-deoxy-D-glucose-6-phosphotransferase; ATP:D-glucosamine phosphotransferase; aminodeoxyglucose kinase; glucosamine kinase; obsolete duplicate of rxn01439, rxn19800, rxn31936
ATP + GLUM <=> ADP + H+ + D-Glucosamine phosphate
  ATP:D-glucosamine 6-phosphotransferase, rxn31936; EC 2.7.1.1, 2.7.1.8; KEGG R01961; MetaCyc GLUCOSAMINE-KINASE-RXN; Rhea 10948, 10949, 10950, 10951; also called ATP:2-amino-2-deoxy-D-glucose-6-phosphotransferase; ATP:D-glucosamine phosphotransferase; aminodeoxyglucose kinase; glucosamine kinase; obsolete duplicate of rxn01439, rxn19800, rxn31934
dATP + GLUM <=> H+ + dADP + D-Glucosamine phosphate
  dATP:D-glucosamine 6-phosphotransferase, rxn32062; EC 2.7.1.1; KEGG R01965; obsolete duplicate of rxn01443, rxn32065
dATP + GLUM <=> H+ + dADP + D-Glucosamine phosphate
  dATP:D-glucosamine 6-phosphotransferase, rxn32065; EC 2.7.1.1; KEGG R01965; obsolete duplicate of rxn01443, rxn32062
ATP + D-Mannose <=> ADP + H+ + D-mannose-6-phosphate
  ATP:D-mannose 6-phosphotransferase, rxn32484; EC 2.7.1.1, 2.7.1.7; dG'0 -3.3 +/- 0.3 kcal/mol (openTECR); KEGG R01326; MetaCyc MANNKIN-RXN; BiGG GLK1_2, HEX4, HXK1_3, HXK2_3; Rhea 11028, 11029, 11030, 11031; also called hexokinase (D-mannose:ATP); obsolete duplicate of rxn00975, rxn32488
ATP + D-Mannose <=> ADP + H+ + D-mannose-6-phosphate
  ATP:D-mannose 6-phosphotransferase, rxn32488; EC 2.7.1.1, 2.7.1.7; dG'0 -3.3 +/- 0.3 kcal/mol (openTECR); KEGG R01326; MetaCyc MANNKIN-RXN; BiGG GLK1_2, HEX4, HXK1_3, HXK2_3; Rhea 11028, 11029, 11030, 11031; also called hexokinase (D-mannose:ATP); obsolete duplicate of rxn00975, rxn32484
ATP + D-Fructose <=> ADP + H+ + beta-D-Fructose 6-phosphate
  ATP:D-fructose 6-phosphotransferase, rxn32657; EC 2.7.1.1, 2.7.1.4; dG'0 -2.1 +/- 0.4 kcal/mol (eQuilibrator); KEGG R00867; MetaCyc RXN-11503; also called D-fructokinase; D-fructose(D-mannose)kinase; fructokinase; fructokinase (phosphorylating); obsolete duplicate of rxn15081, rxn21891, rxn32658, rxn38343
ATP + D-Fructose <=> ADP + H+ + beta-D-Fructose 6-phosphate
  ATP:D-fructose 6-phosphotransferase, rxn32658; EC 2.7.1.1, 2.7.1.4; dG'0 -2.1 +/- 0.4 kcal/mol (eQuilibrator); KEGG R00867; MetaCyc RXN-11503; also called D-fructokinase; D-fructose(D-mannose)kinase; fructokinase; fructokinase (phosphorylating); obsolete duplicate of rxn15081, rxn21891, rxn32657, rxn38343
ATP + alpha-D-Glucose <=> ADP + H+ + alpha-D-Glucose 6-phosphate
  ATP:alpha-D-glucose 6-phosphotransferase, rxn33267; EC 2.7.1.1, 2.7.1.2; dG'0 -3.3 +/- 0.3 kcal/mol (openTECR); KEGG R01786; MetaCyc RXN-1685; Rhea 36495, 36496, 36497, 36498; obsolete duplicate of rxn15249, rxn23720, rxn38359
ATP + beta-D-Glucose <=> ADP + H+ + beta-D-Glucose 6-phosphate
  Glucokinase, rxn33401; EC 2.7.1.1, 2.7.1.2; dG'0 -3.3 +/- 0.3 kcal/mol (openTECR); KEGG R01600; MetaCyc GLUCOKIN-RXN; BiGG GLK1_3; also called ATP:D-glucose 6-phosphotransferase; ATP:beta-D-glucose 6-phosphotransferase; Glucokinase GLK1; glucokinase (phosphorylating); obsolete duplicate of rxn01169, rxn33404
ATP + beta-D-Glucose <=> ADP + H+ + beta-D-Glucose 6-phosphate
  Glucokinase, rxn33404; EC 2.7.1.1, 2.7.1.2; dG'0 -3.3 +/- 0.3 kcal/mol (openTECR); KEGG R01600; MetaCyc GLUCOKIN-RXN; BiGG GLK1_3; also called ATP:D-glucose 6-phosphotransferase; ATP:beta-D-glucose 6-phosphotransferase; Glucokinase GLK1; glucokinase (phosphorylating); obsolete duplicate of rxn01169, rxn33401
ATP + D-Fructose <=> ADP + H+ + D-fructose-6-phosphate
  Fructokinase, rxn33495; EC 2.7.1.1, 2.7.1.4; dG'0 -3.4 +/- 0.2 kcal/mol (eQuilibrator); KEGG R00760; BiGG HEX7, HXK1_4, HXK2_4; Rhea 16125, 16126, 16127, 16128; also called ATP:D-fructose 6-phosphotransferase; hexokinase (D-fructose:ATP); obsolete duplicate of rxn00547, rxn33497
ATP + D-Fructose <=> ADP + H+ + D-fructose-6-phosphate
  Fructokinase, rxn33497; EC 2.7.1.1, 2.7.1.4; dG'0 -3.4 +/- 0.2 kcal/mol (eQuilibrator); KEGG R00760; BiGG HEX7, HXK1_4, HXK2_4; Rhea 16125, 16126, 16127, 16128; also called ATP:D-fructose 6-phosphotransferase; hexokinase (D-fructose:ATP); obsolete duplicate of rxn00547, rxn33495
ATP + D-Glucose <=> ADP + H+ + D-glucose-6-phosphate
  hexokinase, rxn34232; EC 2.7.1.1, 2.7.1.2; dG'0 -3.3 +/- 0.3 kcal/mol (openTECR); KEGG R00299; MetaCyc GLUCOKIN-RXN; BiGG GLK1_1, HEX1, HXK1_2, HXK2_2; Rhea 17825, 17826, 17827, 17828; also called ATP:D-glucose 6-phosphotransferase; glucose kinase; hexokinase (D-glucose:ATP); hexokinase-D-glucose-ATP; obsolete duplicate of rxn00216
ATP + D-Allose <=> ADP + H+ + D-Hexose 6-phosphate
  hexokinase, rxn36734; EC 2.7.1.1; dG'0 -3.3 +/- 0.3 kcal/mol (openTECR); MetaCyc HEXOKINASE-RXN; also called ATP-dependent hexokinase; ATP:D-hexose 6-phosphotransferase; glucose ATP phosphotransferase; hexokinase (phosphorylating)
ATP + alpha-D-Glucose <=> ADP + H+ + D-Hexose 6-phosphate
  hexokinase, rxn36735; EC 2.7.1.1; dG'0 -3.3 +/- 0.3 kcal/mol (openTECR); MetaCyc HEXOKINASE-RXN; also called ATP-dependent hexokinase; ATP:D-hexose 6-phosphotransferase; glucose ATP phosphotransferase; hexokinase (phosphorylating)
ATP + beta-D-Fructose <=> ADP + H+ + D-Hexose 6-phosphate
  hexokinase, rxn36736; EC 2.7.1.1; dG'0 -3.0 +/- 0.4 kcal/mol (eQuilibrator); MetaCyc HEXOKINASE-RXN; also called ATP-dependent hexokinase; ATP:D-hexose 6-phosphotransferase; glucose ATP phosphotransferase; hexokinase (phosphorylating)
ATP + beta-D-fructopyranose <=> ADP + H+ + D-Hexose 6-phosphate
  hexokinase, rxn36737; EC 2.7.1.1; dG'0 -1.6 +/- 0.4 kcal/mol (eQuilibrator); MetaCyc HEXOKINASE-RXN; also called ATP-dependent hexokinase; ATP:D-hexose 6-phosphotransferase; glucose ATP phosphotransferase; hexokinase (phosphorylating)
ATP + alpha-D-Mannose <=> ADP + H+ + D-Hexose 6-phosphate
  hexokinase, rxn36738; EC 2.7.1.1; dG'0 -3.3 +/- 0.3 kcal/mol (openTECR); MetaCyc HEXOKINASE-RXN; also called ATP-dependent hexokinase; ATP:D-hexose 6-phosphotransferase; glucose ATP phosphotransferase; hexokinase (phosphorylating)
ATP + beta-D-Glucose <=> ADP + H+ + D-Hexose 6-phosphate
  hexokinase, rxn36739; EC 2.7.1.1; dG'0 -3.3 +/- 0.3 kcal/mol (openTECR); MetaCyc HEXOKINASE-RXN; also called ATP-dependent hexokinase; ATP:D-hexose 6-phosphotransferase; glucose ATP phosphotransferase; hexokinase (phosphorylating)
ATP + D-Tagatose <=> ADP + H+ + D-Hexose 6-phosphate
  hexokinase, rxn36740; EC 2.7.1.1; dG'0 -1.6 +/- 0.5 kcal/mol (eQuilibrator); MetaCyc HEXOKINASE-RXN; also called ATP-dependent hexokinase; ATP:D-hexose 6-phosphotransferase; glucose ATP phosphotransferase; hexokinase (phosphorylating)
ATP + D-Allose <=> ADP + H+ + D-Hexose 6-phosphate
  hexokinase, rxn36741; EC 2.7.1.1; dG'0 -3.3 +/- 0.3 kcal/mol (openTECR); MetaCyc HEXOKINASE-RXN; also called ATP-dependent hexokinase; ATP:D-hexose 6-phosphotransferase; glucose ATP phosphotransferase; hexokinase (phosphorylating); obsolete duplicate of rxn36734
ATP + alpha-D-Glucose <=> ADP + H+ + D-Hexose 6-phosphate
  hexokinase, rxn36742; EC 2.7.1.1; dG'0 -3.3 +/- 0.3 kcal/mol (openTECR); MetaCyc HEXOKINASE-RXN; also called ATP-dependent hexokinase; ATP:D-hexose 6-phosphotransferase; glucose ATP phosphotransferase; hexokinase (phosphorylating); obsolete duplicate of rxn36735, rxn38145
ATP + beta-D-Fructose <=> ADP + H+ + D-Hexose 6-phosphate
  hexokinase, rxn36743; EC 2.7.1.1; dG'0 -3.0 +/- 0.4 kcal/mol (eQuilibrator); MetaCyc HEXOKINASE-RXN; also called ATP-dependent hexokinase; ATP:D-hexose 6-phosphotransferase; glucose ATP phosphotransferase; hexokinase (phosphorylating); obsolete duplicate of rxn36736, rxn38146
ATP + beta-D-fructopyranose <=> ADP + H+ + D-Hexose 6-phosphate
  hexokinase, rxn36744; EC 2.7.1.1; dG'0 -1.6 +/- 0.4 kcal/mol (eQuilibrator); MetaCyc HEXOKINASE-RXN; also called ATP-dependent hexokinase; ATP:D-hexose 6-phosphotransferase; glucose ATP phosphotransferase; hexokinase (phosphorylating); obsolete duplicate of rxn36737
ATP + alpha-D-Mannose <=> ADP + H+ + D-Hexose 6-phosphate
  hexokinase, rxn36745; EC 2.7.1.1; dG'0 -3.3 +/- 0.3 kcal/mol (openTECR); MetaCyc HEXOKINASE-RXN; also called ATP-dependent hexokinase; ATP:D-hexose 6-phosphotransferase; glucose ATP phosphotransferase; hexokinase (phosphorylating); obsolete duplicate of rxn36738
ATP + beta-D-Glucose <=> ADP + H+ + D-Hexose 6-phosphate
  hexokinase, rxn36746; EC 2.7.1.1; dG'0 -3.3 +/- 0.3 kcal/mol (openTECR); MetaCyc HEXOKINASE-RXN; also called ATP-dependent hexokinase; ATP:D-hexose 6-phosphotransferase; glucose ATP phosphotransferase; hexokinase (phosphorylating); obsolete duplicate of rxn36739, rxn38147
ATP + D-Tagatose <=> ADP + H+ + D-Hexose 6-phosphate
  hexokinase, rxn36747; EC 2.7.1.1; dG'0 -1.6 +/- 0.5 kcal/mol (eQuilibrator); MetaCyc HEXOKINASE-RXN; also called ATP-dependent hexokinase; ATP:D-hexose 6-phosphotransferase; glucose ATP phosphotransferase; hexokinase (phosphorylating); obsolete duplicate of rxn36740
ATP + D-Hexoses <=> ADP + H+ + D-Hexose 6-phosphate
  HEXOKINASE-RXN.n, rxn38144; EC 2.7.1.1; dG'0 -3.3 +/- 0.3 kcal/mol (openTECR); MetaCyc HEXOKINASE-RXN; also called ATP-dependent hexokinase; ATP:D-hexose 6-phosphotransferase; glucose ATP phosphotransferase; hexokinase; obsolete duplicate of rxn19890, rxn19891
ATP + alpha-D-Glucose <=> ADP + H+ + D-Hexose 6-phosphate
  HEXOKINASE-RXN.n.maizeexp.ALPHA-GLC-6-P_ALPHA-GLUCOSE, rxn38145; EC 2.7.1.1; dG'0 -3.3 +/- 0.3 kcal/mol (openTECR); MetaCyc HEXOKINASE-RXN; also called ATP-dependent hexokinase; ATP:D-hexose 6-phosphotransferase; glucose ATP phosphotransferase; hexokinase; obsolete duplicate of rxn36735, rxn36742
ATP + beta-D-Fructose <=> ADP + H+ + D-Hexose 6-phosphate
  HEXOKINASE-RXN.n.maizeexp.BETA-D-FRUCTOSE_FRU1P, rxn38146; EC 2.7.1.1; dG'0 -3.0 +/- 0.4 kcal/mol (eQuilibrator); MetaCyc HEXOKINASE-RXN; also called ATP-dependent hexokinase; ATP:D-hexose 6-phosphotransferase; glucose ATP phosphotransferase; hexokinase; obsolete duplicate of rxn36736, rxn36743
ATP + beta-D-Glucose <=> ADP + H+ + D-Hexose 6-phosphate
  HEXOKINASE-RXN.n.maizeexp.GLC_GLC-6-P, rxn38147; EC 2.7.1.1; dG'0 -3.3 +/- 0.3 kcal/mol (openTECR); MetaCyc HEXOKINASE-RXN; also called ATP-dependent hexokinase; ATP:D-hexose 6-phosphotransferase; glucose ATP phosphotransferase; hexokinase; obsolete duplicate of rxn36739, rxn36746
ATP + D-Fructose <=> ADP + H+ + beta-D-Fructose 6-phosphate
  hexokinase, rxn38343; EC 2.7.1.1, 2.7.1.4; dG'0 -2.1 +/- 0.4 kcal/mol (eQuilibrator); KEGG R00867; MetaCyc RXN-11503; also called ATP:D-fructose 6-phosphotransferase; D-fructokinase; D-fructose(D-mannose)kinase; fructokinase; obsolete duplicate of rxn15081, rxn21891, rxn32657, rxn32658
ATP + beta-D-Fructose <=> ADP + H+ + beta-D-Fructose 6-phosphate
  hexokinase, rxn38344; EC 2.7.1.1, 2.7.1.4; dG'0 -3.8 +/- 1.5 kcal/mol (dGPredictor); KEGG R03920; MetaCyc FRUCTOKINASE-RXN, RXN-11503; also called ATP:D-fructose 6-phosphotransferase; D-fructokinase; D-fructose(D-mannose)kinase; fructokinase; obsolete duplicate of rxn15435, rxn19731
ATP + alpha-D-Glucose <=> ADP + H+ + alpha-D-Glucose 6-phosphate
  RXN-1685.n, rxn38359; EC 2.7.1.1, 2.7.1.2; dG'0 -3.3 +/- 0.3 kcal/mol (openTECR); KEGG R01786; MetaCyc RXN-1685; Rhea 36495, 36496, 36497, 36498; also called ATP:alpha-D-glucose 6-phosphotransferase; obsolete duplicate of rxn15249, rxn23720, rxn33267
ATP + alpha-D-Galactose <=> ADP + H+ + D-Hexose 6-phosphate
  Hexokinase, rxn38879; EC 2.7.1.1; dG'0 -3.3 +/- 0.3 kcal/mol (openTECR); also called Glucokinase; Hexokinase type IV
ATP + D-Galactose <=> ADP + H+ + D-Hexose 6-phosphate
  Hexokinase, rxn38880; EC 2.7.1.1; dG'0 -4.7 +/- 0.4 kcal/mol (eQuilibrator); also called Glucokinase; Hexokinase type IV
ATP + D-Glucose <=> ADP + H+ + D-Hexose 6-phosphate
  Hexokinase, rxn38881; EC 2.7.1.1; dG'0 -4.7 +/- 0.4 kcal/mol (eQuilibrator); also called Glucokinase; Hexokinase type IV
ATP + D-Fructose <=> ADP + H+ + D-Hexose 6-phosphate
  Hexokinase, rxn38882; EC 2.7.1.1; dG'0 -2.4 +/- 0.4 kcal/mol (eQuilibrator); also called Glucokinase; Hexokinase type IV
ATP + beta D-Galactose <=> ADP + H+ + D-Hexose 6-phosphate
  Hexokinase, rxn38883; EC 2.7.1.1; dG'0 -3.3 +/- 0.3 kcal/mol (openTECR); also called Glucokinase; Hexokinase type IV